Pathway figure: Cleavage Off-Loading and Post-assembly-Line Conversions Yield Products with Unusual Termini during Biosynthesis
Paper: Cleavage Off-Loading and Post-assembly-Line Conversions Yield Products with Unusual Termini during Biosynthesis. Yi-Ming Shi, et al. ACS Chem Biol. 2022 Aug 19;17(8):2221-2228. PMC9396620, F2

Caption: Biosynthetic pathway and post-assembly-line conversions of piscibactins and photoxenobactins in X. szentirmaii. Solid and dashed arrows indicate assembly line biosynthesis and post-assembly-line conversions in culture media, respectively. Post-assembly-line conversions from 5 to 1–4 and 6 were observed both in vivo and in vitro, while the conversion from 5 to 8 was observed in vitro (, traces ii–v).
